Curated lipid reactions of one Homo sapiens enzyme (SwissLipids):

- 2 acetyl-CoA <= acetoacetyl-CoA + CoA [RHEA:21038]
- 2 acetyl-CoA => acetoacetyl-CoA + CoA [RHEA:21037]

Name of this entry: ACAA2 (3-ketoacyl-CoA thiolase, mitochondrial, P42765), Homo sapiens.